MNXR113749: protein-N(pi)-phosphohistidine--D-glucosaminate phosphotransferase

Reaction: 2-amino-2-deoxy-D-gluconate 6-phosphate (MNXM146133) + 2 H(+) (MNXM1) + Protein histidine (MNXM3704) = 2-amino-2-deoxy-D-gluconate (MNXM2469) + Protein N(pi)-phospho-L-histidine (MNXM90093)
Mass and charge balanced.
Compounds:
- 2-amino-2-deoxy-D-gluconate 6-phosphate (MNXM146133; chebi:75705), C6H12NO9P, charge -2, SMILES [NH3+][C@@H](C(=O)[O-])[C@@H](O)[C@H](O)[C@H](O)COP(=O)([O-])[O-]
- H(+) (MNXM1; mnx:PROTON), H, charge 1, SMILES [H+]
- Protein histidine (MNXM3704; keggC:C00615), C7H8N4O2*2, charge 0, SMILES [*]NC(=O)[C@H](CC1=CNC=N1)NC([*])=O
- 2-amino-2-deoxy-D-gluconate (MNXM2469; chebi:58269), C6H13NO6, charge 0, SMILES [NH3+][C@@H](C(=O)[O-])[C@@H](O)[C@H](O)[C@H](O)CO
- Protein N(pi)-phospho-L-histidine (MNXM90093; keggC:C04261), C7H9N4O5P*2, charge 0, SMILES [*]NC(=O)[C@H](CC1=CN=CN1P(=O)(O)O)NC([*])=O
EC numbers: 2.7.1.203 (protein-N(pi)-phosphohistidine--D-glucosaminate phosphotransferase)

The same reaction in each source database:
- KEGG R10407: 2-Amino-2-deoxy-D-gluconate + Protein N(pi)-phospho-L-histidine <=> D-Glucosaminate-6-phosphate + Protein histidine
- ModelSEED rxn40214: Glucosaminate + Protein N-pros-phosphohistidine = Protein histidine + 6-Phospho-D-glucosaminate
